A drug

## Properties
Formula: (C18H29NO2)2. H2SO4
Exact mass: 680.4070
Mol weight: 680.94

## Efficacy
Antihypertensive, beta-Adrenergic receptor antagonist

## Targets
ADRB

## Pathways of the targets
Calcium signaling pathway (hsa04020)
Neuroactive ligand-receptor interaction (hsa04080)
Adrenergic signaling in cardiomyocytes (hsa04261)

## Interactions
Drug interaction

## Class
Cardiovascular agent
DG01466  Adrenergic receptor antagonist
DG01464  beta-Adrenergic receptor antagonist (Beta blocker)
DG01653  Antiarrhythmics
DG01806  Class II antiarrhythmic agent

Name of this drug: Penbutolol sulfate (JP18/USP)
KEGG drug D00602
Also called: Levatol (TN)

## Classification
Anatomical Therapeutic Chemical (ATC) classification > C CARDIOVASCULAR SYSTEM > C07 BETA BLOCKING AGENTS > C07A BETA BLOCKING AGENTS > C07AA Beta blocking agents, non-selective > C07AA23 Penbutolol
Drug groups > Cardiovascular agent > DG01466  Adrenergic receptor antagonist > DG01464  beta-Adrenergic receptor antagonist (Beta blocker) > DG00312  Penbutolol
Drug groups > Cardiovascular agent > DG01653  Antiarrhythmics > DG01806  Class II antiarrhythmic agent > DG00312  Penbutolol
Target-based classification of drugs > G Protein-coupled receptors > Rhodopsin family > Adrenaline > ADRB
Drugs listed in the Japanese Pharmacopoeia > Chemicals

## Comment
Propranolol derivative
ATC code: C07AA23
Chemical structure group: DG00312

## Cross-references
CAS: 38363-32-5
PubChem: 7847668
LigandBox: D00602
NIKKAJI: J299.254J
